MNXR160133: Short O-antigen polysaccharide consisting of 15 repeat units group O:9 46 27 to lipopolysaccharide ligase

Reaction: Periplasmic lipopolysaccharide group O:9 46 27 with a short O antigen polysaccharide (MNXM1092204) + undecaprenyl diphosphate (MNXM1364680) = Periplasmic O antigen group O:9 46 27 polysaccharide with a short chain length (15 repeat units) (MNXM1092412) + Core oligosaccharide lipid A (MNXM47647)
Not balanced or not checked.
Compounds:
- Periplasmic lipopolysaccharide group O:9 46 27 with a short O antigen polysaccharide (MNXM1092204; biggM:LPS9_46_27_ST)
- undecaprenyl diphosphate (MNXM1364680; chebi:53042), C55H92O7P2, charge 0, SMILES CC(C)=CCCC(C)=CCCC(C)=CCCC(C)=CCCC(C)=CCCC(C)=CCCC(C)=CCCC(C)=CCCC(C)=CCCC(C)=CCCC(C)=CCOP(=O)(O)OP(=O)(O)O
- Periplasmic O antigen group O:9 46 27 polysaccharide with a short chain length (15 repeat units) (MNXM1092412; biggM:OA9_46_27_ST)
- Core oligosaccharide lipid A (MNXM47647; biggM:colipa), C176H307N2O100P4, charge -7, SMILES CCCCCCCCCCCCCC(=O)OC(CCCCCCCCCCC)CC(=O)OC1C(NC(=O)CC(CCCCCCCCCCC)OC(=O)CCCCCCCCCCC)C(OCC2OC(OP(=O)([O-])O)C(NC(=O)CC(O)CCCCCCCCCCC)C(OC(=O)CC(O)CCCCCCCCCCC)C2O)OC(COC2(C(=O)[O-])CC(OC3(C(=O)[O-])CC(OC4(C(=O)[O-])CC(O)C(O)C(C(O)CO)O4)C(OC4OC(C)C(O)C(O)C4O)C(C(O)CO)O3)C(OC3OC(C(O)CO)C(OP(=O)([O-])O)C(OC4OC(C(O)COC5OC(C(O)CO)C(O)C(O)C5O)C(OP(=O)([O-])O)C(OC5OC(COC6OC(CO)C(O)C(O)C6O)C(O)C(OC6OC(CO)C(O)C(O)C6OC6OC(COC7OC(C(O)CO)C(O)C(O)C7O)C(O)C(O)C6O)C5O)C4O)C3O)C(C(O)CO)O2)C1OP(=O)([O-])O

The same reaction in each source database:
- BiGG OA9_46_27LST (Short O-antigen polysaccharide consisting of 15 repeat units group O:9 46 27 to lipopolysaccharide ligase): H+ + Undecaprenyl diphosphate + Periplasmic lipopolysaccharide group O:9 46 27 with a short O antigen polysaccharide = Core oligosaccharide lipid A + Periplasmic O antigen group O:9 46 27 polysaccharide with a short chain length (15 repeat units)
